# Carboxypeptidase
Organism: Homo sapiens
Source: UniProt keyword, keyword

Members (37):
ACE, ACE2, AGBL1, AGBL2, AGBL3, AGBL4, AGBL5, AGTPBP1, CNDP1, CNDP2, CPA1, CPA2, CPA3, CPA4, CPA5, CPA6, CPB1, CPB2, CPD, CPE, CPM, CPN1, CPO, CPQ, CPVL, CPXM1, CPZ, CTSA, FOLH1, MATCAP1, MATCAP2, NAALAD2, PM20D2, PRCP, SCPEP1, VASH1, VASH2